A compound

## Properties
  Formula: C9H12O6
  Exact mass: 216.0634
  Mol weight: 216.188

## Reactions
  (R)-(Homo)3-citrate <=> this compound + H2O (R10395, EC 4.2.1.114)
  this compound + H2O <=> (-)-threo-Iso(homo)3-citrate (R10396, EC 4.2.1.114)

## Pathways
  Methane metabolism (map00680)
  Metabolic pathways (map01100)
  Microbial metabolism in diverse environments (map01120)
  2-Oxocarboxylic acid metabolism (map01210)

## Modules
  2-Oxocarboxylic acid chain extension, 2-oxoglutarate => 2-oxoadipate => 2-oxopimelate => 2-oxosuberate (M00608)

Name of this compound: cis-(Homo)3-aconitate
KEGG compound C20582

## Cross-references
  PubChem: 172232319
